A drug

## Properties
  Formula: C14H26N4O11P2
  Exact mass: 488.1073
  Mol weight: 488.32

## Efficacy
  Nootropic

Name of this drug: Citicoline (JP18/INN)
KEGG drug D00057
Also called: Nicholin (TN)

## Classification
  Anatomical Therapeutic Chemical (ATC) classification > N NERVOUS SYSTEM > N06 PSYCHOANALEPTICS > N06B PSYCHOSTIMULANTS, AGENTS USED FOR ADHD AND NOOTROPICS > N06BX Other psychostimulants and nootropics > N06BX06 Citicoline
  Therapeutic category of drugs in Japan > 1  Agents affecting nervous system and sensory organs > 11  Agents affecting central nervous system > 119  Miscellaneous > 1190  Miscellaneous
  Therapeutic category of drugs in Japan > 2  Agents affecting individual organs > 23  Digestive organ agents > 239  Miscellaneous > 2399  Others
  Drugs listed in the Japanese Pharmacopoeia > Chemicals

## Comment
  Post-stroke and post-head trauma treatment
  Same as: C00307
  Therapeutic category: 1190 2399
  ATC code: N06BX06
  Chemical structure group: DG00978
  Product (DG00978): D00057<JP>

## Cross-references
  CAS: 987-78-0
  PubChem: 7847125
  PDB-CCD: CDC[PDBj]
  LigandBox: D00057
  NIKKAJI: J55.713G
